Pdap1 (MGI:MGI:2448536)
Organism: Mus musculus
Type: Gene Ontology causal activity model

Annotated activities:
- Pdap1 acts causally upstream of or within platelet-derived growth factor receptor signaling pathway [sequence orthology: GO_REF:0000008]
- Pdap1 has platelet-derived growth factor binding [sequence orthology: GO_REF:0000008]
Other statements:
- Pdap1 (located in extracellular region) [sequence orthology: GO_REF:0000008]